Leukotriene D4 biosynthesis in Homo sapiens (Human)

Class: Lipid metabolism

Member: Glutathione hydrolase 1 proenzyme, gene GGT1, UniProt P19440, EC 3.4.19.13, 2.3.2.2, 3.4.19.14
  an N-terminal (5-L-glutamyl)-[peptide] + an alpha-amino acid <=> 5-L-glutamyl amino acid + an N-terminal L-alpha-aminoacyl-[peptide] [RHEA:23904] PMID:17924658, PMID:21447318, PMID:23682772, PMID:7673200, PMID:7759490, PMID:8095045, PMID:8827453
  glutathione + H2O => L-cysteinylglycine + L-glutamate [RHEA:28807] PMID:17924658, PMID:21447318
  an S-substituted glutathione + H2O => an S-substituted L-cysteinylglycine + L-glutamate [RHEA:59468] PMID:17924658, PMID:21447318, PMID:27791009
  leukotriene C4 + H2O => leukotriene D4 + L-glutamate [RHEA:31563] PMID:21447318
  (13R)-S-glutathionyl-(14S)-hydroxy-(4Z,7Z,9E,11E,16Z,19Z)-docosahexaenoate + H2O => (13R)-S-cysteinylglycyl-(14S)-hydroxy-(4Z,7Z,9E,11E,16Z,19Z)-docosahexaenoate + L-glutamate [RHEA:53512] PMID:27791009
  Regulation: Activated by autocatalytic cleavage (PubMed:23682772). Inhibited by serine-borate (PubMed:21447318).
  Location: Cell membrane; Single-pass type II membrane protein
  Evidence for the pathway: experimental (PMID:21447318)
Member: Glutathione hydrolase 5 proenzyme, gene GGT5, UniProt P36269, EC 3.4.19.13, 2.3.2.2, 3.4.19.14
  glutathione + H2O => L-cysteinylglycine + L-glutamate [RHEA:28807] PMID:1676842, PMID:21447318
  an S-substituted glutathione + H2O => an S-substituted L-cysteinylglycine + L-glutamate [RHEA:59468] PMID:21447318, PMID:30842656
  leukotriene C4 + H2O => leukotriene D4 + L-glutamate [RHEA:31563] PMID:21447318
  S-[(2E,6E,10E)-geranylgeranyl]-L-glutathione + H2O => S-[(2E,6E,10E)-geranylgeranyl]-L-cysteinylglycine + L-glutamate [RHEA:65120]
  an N-terminal (5-L-glutamyl)-[peptide] + an alpha-amino acid => 5-L-glutamyl amino acid + an N-terminal L-alpha-aminoacyl-[peptide] [RHEA:23904] PMID:21447318
  Regulation: Inhibited by serine-borate.
  Location: Membrane; Single-pass type II membrane protein
  Function: Cleaves the gamma-glutamyl bond of extracellular glutathione tripeptide (gamma-Glu-Cys-Gly) and certain glutathione conjugates (PubMed:1676842, PubMed:21447318). Hydrolyzes glutathione releasing L-Glu and Cys-Gly dipeptide which is further metabolized to maintain extracellular cysteine levels but also to provide cysteine necessary for intracellular glutathione synthesis (PubMed:1676842, PubMed:21447318). Among glutathione-S-conjugates metabolizes leukotriene C4 (LTC4) and S-geranylgeranyl-glutathione (GGG), but is inactive toward gamma-glutamyl leucine. Converts extracellular LTC4 to LTD4 during acute inflammatory response. Acts as a negative regulator of GGG bioactivity. GGT5 (via GGG catabolism) and ABCC1 (via extracellular transport) establish GGG gradients within lymphoid tissues to position P2RY8-positive lymphocytes at germinal centers in lymphoid follicles and restrict their chemotactic transmigration from blood vessels to bone marrow parenchyma (By similarity). The transpeptidation reaction, i.e. the transfer of gamma-glutamyl moiety to an acceptor molecule to yield a new gamma-glutamyl compound requires high concentration of dipeptide acceptor and is considered nonphysiological (PubMed:21447318, PubMed:29667297).
  Evidence for the pathway: experimental (PMID:21447318)
